Curated model of A. baumannii ATCC 19606 (BioModels MODEL2406250008): Glycolysis / Gluconeogenesis; rn01110 Biosynthesis of secondary metabolites; rn01120 Microbial metabolism in diverse environments
Organism: Acinetobacter baumannii ATCC 19606 = CIP 70.34 = JCM 6841
1 reaction and 1 gene.

- alpha-D-Glucose <=> beta-D-Glucose in the cytoplasm. D-Glucose 1-epimerase (EC 5.1.3.3), encoded by PROKKA_00227.